SynGO synapse annotation of Ctbp2
GO-CAM causal activity model. Organism: Mus musculus.
Rationale: Using a RIBEYE knockout mouse, it is demonstrated that RIBEYE is a structural component of the active zone at photoreceptor ribbon synapses. A hallmark of the active zone of these synapses is a electron dense ribbon structure that is connected to the plasma membrane. It was previously shown that the ribbon contains ribeye (Schmitz et.al.). Maxeiner et al shows that genetic removal of ribeye ablates the synaptic ribbon from photoreceptor synapses. This demonstrates that ribeye is an structural component of the active zone at this synapse.. Experimental description: Generation of RIBEYE KI GCamP3 (RBEKI+neo allele)-mutated mice was performed using standard procedures.

Annotated activities:
1. structural constituent of presynaptic active zone, enabled by Ctbp2 [PMID 26929012]
   occurs in: photoreceptor ribbon synapse [PMID 26929012]

Gene products: Ctbp2